Enzyme: methylglutamate dehydrogenase
EC 1.5.99.5
Class: Oxidoreductases > Acting on the CH-NH group of donors > With unknown physiological acceptors
Systematic name: N-methyl-L-glutamate:acceptor oxidoreductase (demethylating)
Also called: N-methylglutamate dehydrogenase; N-methyl-L-glutamate:(acceptor) oxidoreductase (demethylating)

Reaction:
  N-methyl-L-glutamate + acceptor + H2O = L-glutamate + formaldehyde + reduced acceptor

Reactions in KEGG:
  N-Methyl-L-glutamate + Acceptor + H2O <=> L-Glutamate + Formaldehyde + Reduced acceptor (R00609)

Substrates:
  N-methyl-L-glutamate; acceptor; H2O

Products:
  L-glutamate; formaldehyde; reduced acceptor

Pathways:
  Methane metabolism (map00680)
  Metabolic pathways (map01100)
  Microbial metabolism in diverse environments (map01120)

Comment:
  A number of N-methyl-substituted amino acids can act as donor; 2,6-dichloroindophenol is the best acceptor.

Orthologs:
  methylglutamate dehydrogenase subunit A (mgdA, K22084)
  methylglutamate dehydrogenase subunit D (mgdD, K22087)
  methylglutamate dehydrogenase subunit C (mgdC, K22086)
  methylglutamate dehydrogenase subunit B (mgdB, K22085)

History:
  EC 1.5.99.5 created 1976

References:
  Hersh LB et al. N-methylglutamate dehydrogenase: kinetic studies on the solubilized enzyme. Arch Biochem Biophys 150:219-26 (1972) PMID:5028076
